Possible Homo sapiens genes, matched automatically to the figure's text: KDM6A, INHBA, INHBB, ITK, SLC22A3, CRK, MAPK14, MAPK1, AIMP2, GRAP2, AHSA1, POLDIP2, MAPK11, MAPK12, MAPK13

Caption: Figure
Paper: KDM6A Regulates Cell Plasticity and Pancreatic Cancer Progression by Noncanonical Activin Pathway. Zhujun Yi, et al. Cell Mol Gastroenterol Hepatol. 2022;13(2):643-667. PMC8715196, AF1
Pathway figure: KDM6A Regulates Cell Plasticity and Pancreatic Cancer Progression by Noncanonical Activin Pathway
